Iodide Drug Metabolism Action Pathway (SMP0144885)

Organism: Homo sapiens
Category: Metabolite Pathway / Drug Action

Compounds and other labels in the diagram
Iodide